Pathway figure: Phosphorylation life cycle of SRC-3 and probabilistic interactions
Paper: Regulation of SRC-3 Intercompartmental Dynamics by Estrogen Receptor and Phosphorylation  . Larbi Amazit, et al. Mol Cell Biol. 2007 Oct;27(19):6913-6932. PMC2099228, FIG. 10
Automatic matches of the figure's words to Homo sapiens gene names (unchecked): NCOA3, KAT2B, OPN1LW

Caption: Phosphorylation life cycle of SRC-3 and probabilistic interactions. (A) The vast majority of SRC-3 is nuclear resident, but both the nuclear and cytoplasmic pools are dynamic. SRC-3 contains an NLS and an NES that regulate its import and export, respectively. External stimuli activate the cytoplasmic ERK signaling pathway, which in turn promotes SRC-3 phosphorylation. This results in an increase in the kinetics of import and the nuclear concentration of SRC-3 where it exhibits rapid molecular dynamics. (B) Phosphorylated SRC-3 has a high-affinity interaction with ERα and other coregulators (e.g., CBP, CARM1, and P/CAF) in the nucleoplasm. These interactions lead to a reduced mobility and the formation of random and transient foci, which are generally not associated with transcription sites based strictly upon three-dimensional probabilities. (C) When dynamically bound to chromatin (), ERα can specifically interact with phosphorylated SRC-3, which recruits other members of the chromatin remodeling machinery to initiate transcriptional activation. Phosphorylation-driven equilibria increase the probability of forming transient complexes at a target gene and are critical to ERα-regulated gene expression. ERE, ER element; kOFF, constant of dissociation of the ER at the promoter.
